MNXR193802: reaction in the MetaNetX namespace

Reaction: UDP + beta-D-GlcNAc-(1->3)-beta-L-Rha-(1->4)-alpha-D-GlcNAc-PP-Und + H(+) = UDP-N-acetyl-alpha-D-glucosamine + beta-L-Rha-(1->4)-alpha-D-GlcNAc-PP-Und
Mass and charge balanced.
Compounds:
- UDP (MNXM1102128; chebi:58223), C9H11N2O12P2, charge -3, SMILES O=C1C=CN([C@@H]2O[C@H](COP(=O)([O-])OP(=O)([O-])[O-])[C@@H](O)[C@H]2O)C(=O)N1
- beta-D-GlcNAc-(1->3)-beta-L-Rha-(1->4)-alpha-D-GlcNAc-PP-Und (MNXM1132846; metacycM:CPD-24297), C77H126N2O21P2, charge -2, SMILES CC(=O)N[C@H]1[C@@H](OP(=O)([O-])OP(=O)([O-])OC/C=C(/C)CC/C=C(/C)CC/C=C(/C)CC/C=C(/C)CC/C=C(/C)CC/C=C(/C)CC/C=C(/C)CC/C=C(/C)CC/C=C(\C)CC/C=C(\C)CCC=C(C)C)O[C@H](CO)[C@@H](O[C@H]2O[C@@H](C)[C@H](O)[C@@H](O[C@@H]3O[C@H](CO)[C@@H](O)[C@H](O)[C@H]3NC(C)=O)[C@H]2O)[C@@H]1O
- H(+) (MNXM1; mnx:PROTON), H, charge 1, SMILES [H+]
- UDP-N-acetyl-alpha-D-glucosamine (MNXM1104529; chebi:57705), C17H25N3O17P2, charge -2, SMILES CC(=O)N[C@H]1[C@@H](OP(=O)([O-])OP(=O)([O-])OC[C@H]2O[C@@H](N3C=CC(=O)NC3=O)[C@H](O)[C@@H]2O)O[C@H](CO)[C@@H](O)[C@@H]1O
- beta-L-Rha-(1->4)-alpha-D-GlcNAc-PP-Und (MNXM1132840; metacycM:CPD-24288), C69H113NO16P2, charge -2, SMILES CC(=O)N[C@H]1[C@@H](OP(=O)([O-])OP(=O)([O-])OC/C=C(/C)CC/C=C(/C)CC/C=C(/C)CC/C=C(/C)CC/C=C(/C)CC/C=C(/C)CC/C=C(/C)CC/C=C(/C)CC/C=C(\C)CC/C=C(\C)CCC=C(C)C)O[C@H](CO)[C@@H](O[C@H]2O[C@@H](C)[C@H](O)[C@@H](O)[C@H]2O)[C@@H]1O
EC numbers: 2.4.1

The same reaction in each source database:
- MetaCyc RXN-22297: UDP-N-acetyl-alpha-D-glucosamine + beta-L-Rha-(1->4)-alpha-D-GlcNAc-PP-Und => UDP + beta-D-GlcNAc-(1->3)-beta-L-Rha-(1->4)-alpha-D-GlcNAc-PP-Und + H+
